A biosynthetic gene cluster
Organism: Streptomyces coelicolor A3(2) (NCBI taxon 100226)
Biosynthetic class: ribosomal, RiPP (RiPP type Lanthipeptide)
Locus: AL645882.2, positions 7419664-7426391. Evidence linking the locus to the compound: Gene expression correlated with compound production
Annotation: completeness complete, quality questionable.

Genes, in cluster order
SCO6681 (CAA19960.1; 930 aa, + strand): putative serine/threonine protein kinase. role: tailoring; domains micKC, Pkinase, LANC_like
SCO6682 (CAA19961.1; 42 aa, + strand): hypothetical protein SC5A7.32. role: precursor biosynthesis (shown by activity assay)
SCO6683 (CAA19962.1; 636 aa, + strand): putative ABC transporter. role: transport
SCO6684 (CAA19963.1; 608 aa, + strand): putative ABC transporter. role: transport

References: PMID 15277670

This cluster makes SapB (MIBiG BGC0000551).

Compounds
SapB: C84H139N25O29S2, 2025.9612 Da; SMILES CCC(C)C1C(=O)NC(C(=O)NC(C(=O)NC(CSCC(C(=O)NC(C(=O)NC(C(=O)NC(=C)C(=O)N1)CC(C)C)CO)NC(=O)C(CC(=O)O)NC(=O)CNC(=O)C2CSCC(C(=O)NC(C(=O)NC(C(=O)NC(=C)C(=O)NC(C(=O)NC(C(=O)NC(C(=O)N2)CC(C)C)CC(C)C)CC(C)C)C)CCCNC(=N)N)NC(=O)CNC(=O)C(C(C)O)N)C(=O)NC(CC(=O)N)C(=O)O)C(C)O)C(C)O; bioactivity: morphogen, surfactant